Pathway figure: Puerarin Delays the Progression of Muscle Atrophy in Mice With Dexamethasone‐Induced Sarcopenia Through Inhibiting the TNF‐A/NF‐KB Pathway
Paper: Puerarin Delays the Progression of Muscle Atrophy in Mice With Dexamethasone‐Induced Sarcopenia Through Inhibiting the TNF‐α/NF‐κB Pathway. Shangjin Lin, et al. Food Sci Nutr. 2025 Apr;13(4). PMC12006924, F9
Automatic matches of the figure's words to Homo sapiens gene names (unchecked): TNF, TNFRSF1A, CHUK, IKBKB, IKBKG, IKBKE, TBK1, NFKBIA, RELA, SYT1, GORASP1, WNK1, CD40, ARHGEF7, ASCC1, H3P40, TRIM63, PSMA1, PSMA2, PSMA3, PSMA4, PSMA5, PSMA6, PSMA7, PSMA8, PSMB1, PSMB10, PSMB2, PSMB3, PSMB4, PSMB5, PSMB6, PSMB7, PSMB8, PSMB9, PSMC1, PSMC2, PSMC3, PSMC4, PSMC5, PSMC6, PSMD1, PSMD10, PSMD11, PSMD12, PSMD13, PSMD14, PSMD2, PSMD3, PSMD4, PSMD5, PSMD6, PSMD7, PSMD8, PSMD9, PSME1, PSME2, PSME3, PSMF1, SEM1, USP5

Caption: Schematic diagram of puerarin alleviating dexamethasone‐induced muscle atrophy via the TNF‐α/NF‐κB pathway
